Organism: Homo sapiens
Source: CollecTRI2
Regulator class: candidate transcription cofactor
Content: signed links from curated resources and from text mining of abstracts (ExTRI2); counts in brackets are statements of an increase or a decrease

Activated targets (126):
- ACSL4 (acyl-CoA synthetase long chain family member 4): ExTRI2; PMID 37967773
- ADORA2A (adenosine A2a receptor): ExTRI2 (3 up, 0 down); PMID 36456564
- AKT2 (AKT serine/threonine kinase 2): ExTRI2; PMID 35887001
- ALPP (alkaline phosphatase, placental): ExTRI2; PMID 24158144
- AQP5 (aquaporin 5): ExTRI2; PMID 25079229
- ARG1 (arginase 1): ExTRI2; PMID 33414508, 32277055
- ATF4 (activating transcription factor 4): ExTRI2; PMID 35883846
- ATG7 (autophagy related 7): ExTRI2; PMID 32042044
- BCL2 (BCL2 apoptosis regulator): ExTRI2 (2 up, 1 down); PMID 32346138, 26795455, 21841772
- BDNF (brain derived neurotrophic factor): ExTRI2 (4 up, 1 down); PMID 27010597, 36105064, 29966721, 35035682
- BECN1 (beclin 1): ExTRI2; PMID 37574036
- BGLAP (bone gamma-carboxyglutamate protein): ExTRI2 (2 up, 1 down); PMID 24106268, 35790358, 24158144
- BHLHE23 (basic helix-loop-helix family member e23): ExTRI2; PMID 26427469, 25556712, 24572572
- BMAL1 (basic helix-loop-helix ARNT like 1): ExTRI2; PMID 36715347
- BMP2 (bone morphogenetic protein 2): ExTRI2 (3 up, 0 down); PMID 24158144, 34992221, 33546766
- CCL17 (C-C motif chemokine ligand 17): ExTRI2 (2 up, 0 down); PMID 37860753
- CCL18 (C-C motif chemokine ligand 18): ExTRI2 (3 up, 0 down); PMID 27737800
- CCL2 (C-C motif chemokine ligand 2): ExTRI2 (3 up, 0 down); PMID 26729791, 38019914, 30337925
- CCND1 (cyclin D1): ExTRI2 (4 up, 1 down); PMID 34862309, 31102789, 33414463
- CCR7 (C-C motif chemokine receptor 7): ExTRI2; PMID 37566089
- CDH15 (cadherin 15): ExTRI2; PMID 29911994
- CDKN1A (cyclin dependent kinase inhibitor 1A): ExTRI2 (2 up, 2 down); PMID 30825201, 22826950, 33391480, 35855897
- CDKN1C (cyclin dependent kinase inhibitor 1C): ExTRI2; PMID 31665700
- CDKN2A (cyclin dependent kinase inhibitor 2A): ExTRI2 (19 up, 2 down); PMID 30825201, 29245970, 19451218, 24925089, 23452852, 19451217, 27545759, 24046371 and 10 more
- CDKN2B (cyclin dependent kinase inhibitor 2B): ExTRI2 (3 up, 0 down); PMID 26416711, 31665700
- CDX2 (caudal type homeobox 2): ExTRI2; PMID 23671187
- CEBPA (CCAAT enhancer binding protein alpha): ExTRI2 (2 up, 0 down); PMID 24947179
- CEBPB (CCAAT enhancer binding protein beta): ExTRI2 (4 up, 0 down); PMID 34001062, 34353297, 36537648
- CHRNA7 (cholinergic receptor nicotinic alpha 7 subunit): ExTRI2; PMID 33414508
- CLDN1 (claudin 1): ExTRI2 (2 up, 0 down); PMID 21890490, 35803318
- CLDN7 (claudin 7): ExTRI2; PMID 21890490
- CPT1A (carnitine palmitoyltransferase 1A): ExTRI2; PMID 29911994
- CREB1 (cAMP responsive element binding protein 1): ExTRI2; PMID 32582541
- CRHBP (corticotropin releasing hormone binding protein): ExTRI2; PMID 29355947
- CSF3 (colony stimulating factor 3): ExTRI2; PMID 24703936
- CXCL12 (C-X-C motif chemokine ligand 12): ExTRI2; PMID 31788067
- CXCR4 (C-X-C motif chemokine receptor 4): ExTRI2 (4 up, 0 down); PMID 36564369, 31788067
- DEFB103B (defensin beta 103B): ExTRI2; PMID 24694903
- DKK1 (dickkopf Wnt signaling pathway inhibitor 1): ExTRI2; PMID 22907667
- DTX1 (deltex E3 ubiquitin ligase 1): ExTRI2; PMID 31001470
- ELK1 (ETS transcription factor ELK1): ExTRI2; PMID 28487543
- ENPP2 (ectonucleotide pyrophosphatase/phosphodiesterase 2): ExTRI2; PMID 31251802
- EOMES (eomesodermin): ExTRI2; PMID 23584530, 32986815
- EPHB4 (EPH receptor B4): ExTRI2; PMID 35181970, 30538561
- ESR2 (estrogen receptor 2): ExTRI2 (2 up, 0 down); PMID 27529370, 29422491
- ETS1 (ETS proto-oncogene 1, transcription factor): ExTRI2 (2 up, 0 down); PMID 35403324
- FAS (Fas cell surface death receptor): ExTRI2; PMID 26544625
- FASLG (Fas ligand): ExTRI2; PMID 34999729
- FGF21 (fibroblast growth factor 21): ExTRI2 (2 up, 0 down); PMID 29911994, 32042044
- FOLR1 (folate receptor alpha): ExTRI2; PMID 36671766
- FOSL2 (FOS like 2, AP-1 transcription factor subunit): ExTRI2; PMID 29070530
- GATA3 (GATA binding protein 3): ExTRI2; PMID 23671187
- GRIN2C (glutamate ionotropic receptor NMDA type subunit 2C): ExTRI2; PMID 29254825
- GZMB (granzyme B): ExTRI2; PMID 34999729
- HOXC6 (homeobox C6): ExTRI2; PMID 34992221
- IFNB1 (interferon beta 1): ExTRI2; PMID 30357595
- IGFBP5 (insulin like growth factor binding protein 5): ExTRI2 (3 up, 1 down); PMID 29925528, 25827480, 28962660
- IHH (Indian hedgehog signaling molecule): ExTRI2; PMID 25587042
- IL10 (interleukin 10): ExTRI2; PMID 37566089, 33391480
- IL12B (interleukin 12B): ExTRI2 (3 up, 0 down); PMID 29859500, 25368099
- IL1B (interleukin 1 beta): ExTRI2 (8 up, 0 down); PMID 32566254, 35800354, 35526564, 35790358, 37974225, 28743103, 32676696, 30337925
- IL23A (interleukin 23 subunit alpha): ExTRI2; PMID 24703936
- IL6 (interleukin 6): ExTRI2 (14 up, 0 down); PMID 29859500, 22578249, 33742970, 31373129, 35526564, 34464689, 35790358, 28743103 and 1 more
- IRF4 (interferon regulatory factor 4): ExTRI2, SIGNOR (9 up, 1 down); PMID 22025054, 27102442, 27525438, 36159833, 29871928, 37860753, 33981480, 29563337 and 1 more
- ITGAL (integrin subunit alpha L): ExTRI2; PMID 28430662
- JUNB (JunB proto-oncogene, AP-1 transcription factor subunit): ExTRI2 (2 up, 0 down); PMID 35403324
- LDHA (lactate dehydrogenase A): ExTRI2 (2 up, 0 down); PMID 33664867, 37171009
- LIF (LIF interleukin 6 family cytokine): ExTRI2; PMID 35396990
- MAP4K1 (mitogen-activated protein kinase kinase kinase kinase 1): ExTRI2 (4 up, 0 down); PMID 36213329, 22014533
- MIR1246 (microRNA 1246): ExTRI2; PMID 36165173
- MIR200B (microRNA 200b): ExTRI2; PMID 22370479
- MIR200C (microRNA 200c): ExTRI2; PMID 22370479
- MIXL1 (Mix paired-like homeobox): GOA; PMID 23856522
- MMP3 (matrix metallopeptidase 3): ExTRI2 (3 up, 0 down); PMID 27425890, 28338398
- MMP9 (matrix metallopeptidase 9): ExTRI2 (3 up, 0 down); PMID 27425890, 28338398, 28743103
- MYC (MYC proto-oncogene, bHLH transcription factor): ExTRI2 (2 up, 0 down); PMID 34862309, 32843613, 31001470
- NLRP3 (NLR family pyrin domain containing 3): ExTRI2; PMID 37974225
- NOG (noggin): ExTRI2; PMID 20667911
- NOL3 (nucleolar protein 3): ExTRI2; PMID 30827484
- NOS3 (nitric oxide synthase 3): ExTRI2; PMID 21980126
- NOTCH1 (notch receptor 1): ExTRI2 (4 up, 0 down); PMID 28747631, 31001470, 34624395
- NOTCH2 (notch receptor 2): ExTRI2; PMID 33981480
- NOTCH3 (notch receptor 3): ExTRI2 (2 up, 0 down); PMID 31001470
- NOX4 (NADPH oxidase 4): ExTRI2 (3 up, 0 down); PMID 29982434, 34297635
- NPHS1 (NPHS1 adhesion molecule, nephrin): ExTRI2; PMID 31138771
- NUP62 (nucleoporin 62): ExTRI2; PMID 37574036
- OCLN (occludin): ExTRI2; PMID 35803318
- OLIG2 (oligodendrocyte transcription factor 2): ExTRI2 (3 up, 0 down); PMID 35132566
- PCNA (proliferating cell nuclear antigen): ExTRI2; PMID 29481307
- PDLIM4 (PDZ and LIM domain 4): ExTRI2; PMID 31393857
- PRTN3 (proteinase 3): ExTRI2; PMID 27755585
- PTGS2 (prostaglandin-endoperoxide synthase 2): ExTRI2; PMID 27253528
- RELA (RELA proto-oncogene, NF-kB subunit): ExTRI2; PMID 33742970
- RIPK3 (receptor interacting serine/threonine kinase 3): ExTRI2; PMID 33734576
- RUNX2 (RUNX family transcription factor 2): ExTRI2 (5 up, 2 down); PMID 24726732, 25587042, 24106268, 26302868, 35790358, 33298158
- S100A7 (S100 calcium binding protein A7): ExTRI2; PMID 24694903
- S100A8 (S100 calcium binding protein A8): ExTRI2 (2 up, 0 down); PMID 24694903, 35543413
- S100A9 (S100 calcium binding protein A9): ExTRI2 (3 up, 0 down); PMID 24694903, 30275007, 35543413
- S1PR1 (sphingosine-1-phosphate receptor 1): ExTRI2; PMID 26328764
- SDCBP (syndecan binding protein): ExTRI2 (3 up, 0 down); PMID 33637682
- SFTPB (surfactant protein B): ExTRI2; PMID 25079229
- SLC17A6 (solute carrier family 17 member 6): ExTRI2; PMID 36028572
- SLC17A7 (solute carrier family 17 member 7): ExTRI2; PMID 36028572
- SNAI1 (snail family transcriptional repressor 1): ExTRI2 (6 up, 1 down); PMID 23152497, 30633952, 21890490, 35100965, 28177890, 22370479
- SNAI2 (snail family transcriptional repressor 2): ExTRI2 (5 up, 1 down); PMID 26261509, 37453035, 27651311
- SOD3 (superoxide dismutase 3): ExTRI2 (2 up, 0 down); PMID 35271779
- SOX9 (SRY-box transcription factor 9): ExTRI2 (4 up, 0 down); PMID 35186918, 33981480, 35592493
- SP7 (Sp7 transcription factor): ExTRI2 (3 up, 1 down); PMID 24106268, 24158144, 35790358, 28784721
- SPI1 (Spi-1 proto-oncogene): ExTRI2 (3 up, 0 down); PMID 37528785
- SPINT2 (serine peptidase inhibitor, Kunitz type 2): ExTRI2 (2 up, 0 down); PMID 27737800
- STC1 (stanniocalcin 1): ExTRI2; PMID 26729791
- TBR1 (T-box brain transcription factor 1): ExTRI2; PMID 30677129
- TBXT (T-box transcription factor T): GOA; PMID 23856522
- TFAM (transcription factor A, mitochondrial): ExTRI2; PMID 34373761
- TFEB (transcription factor EB): ExTRI2; PMID 37574036, 32042044
- TGFB1 (transforming growth factor beta 1): ExTRI2; PMID 30277596, 33391480
- TLR4 (toll like receptor 4): ExTRI2; PMID 35526564
- TNF (tumor necrosis factor): ExTRI2 (6 up, 0 down); PMID 35526564, 37287407, 32277055, 35790358, 32679234, 28743103, 30337925
- TP53 (tumor protein p53): ExTRI2 (4 up, 0 down); PMID 35212626, 37840069, 21483786
- TREM1 (triggering receptor expressed on myeloid cells 1): ExTRI2; PMID 24703936
- VGLL4 (vestigial like family member 4): ExTRI2; PMID 33865886
- WNT3 (Wnt family member 3): ExTRI2; PMID 22907667
- WNT5A (Wnt family member 5A): ExTRI2 (2 up, 0 down); PMID 28880717
- WT1 (WT1 transcription factor): ExTRI2; PMID 31138771
- XBP1 (X-box binding protein 1): ExTRI2; PMID 35883846
- ZEB1 (zinc finger E-box binding homeobox 1): ExTRI2 (5 up, 2 down); PMID 33771881, 21890490, 22370479, 36470235

Repressed targets (45):
- AKT1 (AKT serine/threonine kinase 1): ExTRI2; PMID 28509866
- ASCL1 (achaete-scute family bHLH transcription factor 1): ExTRI2 (4 up, 1 down); PMID 20506217
- CDH1 (cadherin 1): ExTRI2 (2 up, 2 down); PMID 31788067, 21890490, 35803318, 31210309
- CDH2 (cadherin 2): ExTRI2 (1 up, 1 down); PMID 31788067, 31210309
- CHAC1 (ChaC glutathione specific gamma-glutamylcyclotransferase 1): ExTRI2; PMID 34624395
- CTNNB1 (catenin beta 1): ExTRI2 (1 up, 2 down); PMID 35396990, 21890490, 34165914
- CXCL10 (C-X-C motif chemokine ligand 10): ExTRI2; PMID 26567139
- CXCL9 (C-X-C motif chemokine ligand 9): ExTRI2; PMID 26567139
- DLG4 (discs large MAGUK scaffold protein 4): ExTRI2; PMID 23932971
- FN1 (fibronectin 1): ExTRI2 (1 up, 2 down); PMID 21890490, 36159833, 35902563
- FOS (Fos proto-oncogene, AP-1 transcription factor subunit): ExTRI2 (1 up, 1 down); PMID 28487543, 30936419
- G0S2 (G0/G1 switch 2): ExTRI2 (1 up, 1 down); PMID 37782459
- HES1 (hes family bHLH transcription factor 1): ExTRI2; PMID 37445785, 20833714
- HSPB1 (heat shock protein family B (small) member 1): ExTRI2; PMID 23711388
- IBSP (integrin binding sialoprotein): ExTRI2; PMID 24106268
- IL4I1 (interleukin 4 induced 1): ExTRI2 (0 up, 3 down); PMID 36537648
- KCNN1 (potassium calcium-activated channel subfamily N member 1): ExTRI2; PMID 37741322
- LEF1 (lymphoid enhancer binding factor 1): ExTRI2; PMID 21890490
- MAFB (MAF bZIP transcription factor B): ExTRI2; PMID 37653141
- MGMT (O-6-methylguanine-DNA methyltransferase): ExTRI2; PMID 32525734, 35648484
- MMP2 (matrix metallopeptidase 2): ExTRI2 (1 up, 1 down); PMID 33243732, 28338398
- NFATC1 (nuclear factor of activated T cells 1): ExTRI2; PMID 30266822
- NFE2L2 (NFE2 like bZIP transcription factor 2): ExTRI2 (1 up, 1 down); PMID 34542160, 31971317
- NR4A1 (nuclear receptor subfamily 4 group A member 1): ExTRI2 (0 up, 2 down); PMID 35831280
- PNPLA2 (patatin like domain 2, triacylglycerol lipase): ExTRI2 (1 up, 1 down); PMID 32042044, 37782459
- POU5F1 (POU class 5 homeobox 1): ExTRI2 (2 up, 4 down); PMID 23272250, 28423536
- PTEN (phosphatase and tensin homolog): ExTRI2; PMID 28509866
- RASSF5 (Ras association domain family member 5): ExTRI2 (1 up, 1 down); PMID 31092054
- RB1 (RB transcriptional corepressor 1): ExTRI2 (1 up, 1 down); PMID 34862309
- RORC (RAR related orphan receptor C): ExTRI2; PMID 25840993
- RUNX3 (RUNX family transcription factor 3): ExTRI2 (0 up, 2 down); PMID 26104385
- SESN2 (sestrin 2): ExTRI2 (0 up, 3 down); PMID 33117796
- SIRPA (signal regulatory protein alpha): ExTRI2; PMID 37653141
- SOCS3 (suppressor of cytokine signaling 3): ExTRI2; PMID 37653141
- SPP1 (secreted phosphoprotein 1): ExTRI2 (1 up, 1 down); PMID 24106268, 24158144
- TH (tyrosine hydroxylase): ExTRI2; PMID 37445785
- TIAM1 (TIAM Rac1 associated GEF 1): ExTRI2 (1 up, 1 down); PMID 33472090, 29254825
- TNFSF11 (TNF superfamily member 11): ExTRI2; PMID 35181970
- TRPV1 (transient receptor potential cation channel subfamily V member 1): ExTRI2 (1 up, 1 down); PMID 36753440
- USP7 (ubiquitin specific peptidase 7): ExTRI2; PMID 33768140
- VEGFA (vascular endothelial growth factor A): ExTRI2 (1 up, 1 down); PMID 32938217, 33243732
- WNT10A (Wnt family member 10A): ExTRI2; PMID 35174906
- WNT4 (Wnt family member 4): ExTRI2; PMID 35174906
- WNT9A (Wnt family member 9A): ExTRI2; PMID 35174906
- ZBTB16 (zinc finger and BTB domain containing 16): ExTRI2; PMID 30672466

Targets with no sign in the literature, given a positive sign by the database's default rules (43):
- APP (amyloid beta precursor protein): ExTRI2; PMID 35035682
- BAMBI (BMP and activin membrane bound inhibitor): ExTRI2; PMID 33391480
- BAX (BCL2 associated X, apoptosis regulator): ExTRI2; PMID 30028997
- BCL2L11 (BCL2 like 11): ExTRI2; PMID 26795455
- BMP4 (bone morphogenetic protein 4): ExTRI2; PMID 26729791
- CASP3 (caspase 3): ExTRI2; PMID 30028997
- CCR9 (C-C motif chemokine receptor 9): ExTRI2; PMID 34999729
- CD44 (CD44 molecule (IN blood group)): ExTRI2; PMID 35186918
- DLX2 (distal-less homeobox 2): ExTRI2; PMID 37286519, 25176653
- DMP1 (dentin matrix acidic phosphoprotein 1): ExTRI2; PMID 37837219
- DSPP (dentin sialophosphoprotein): ExTRI2; PMID 37837219
- ERBB2 (erb-b2 receptor tyrosine kinase 2): ExTRI2; PMID 28849826
- GADD45A (growth arrest and DNA damage inducible alpha): ExTRI2; PMID 33391480
- GADD45B (growth arrest and DNA damage inducible beta): ExTRI2; PMID 33391480
- HAS2 (hyaluronan synthase 2): ExTRI2; PMID 35926054
- HIF1A (hypoxia inducible factor 1 subunit alpha): ExTRI2; PMID 35186918
- ICAM1 (intercellular adhesion molecule 1): ExTRI2; PMID 28743103
- IFNG (interferon gamma): ExTRI2; PMID 32992420, 29036979
- IL11 (interleukin 11): ExTRI2; PMID 33349663
- IL12RB2 (interleukin 12 receptor subunit beta 2): ExTRI2; PMID 28947543
- IL17A (interleukin 17A): ExTRI2; PMID 25840993, 22244845
- IL17F (interleukin 17F): ExTRI2; PMID 25840993, 22244845
- IL22 (interleukin 22): ExTRI2; PMID 37857730, 25840993
- INS (insulin): ExTRI2; PMID 26994512
- ITGA2B (integrin subunit alpha 2b): ExTRI2; PMID 22952660
- JAK2 (Janus kinase 2): ExTRI2; PMID 28947543
- KDM5A (lysine demethylase 5A): ExTRI2; PMID 36537648
- KISS1 (KiSS-1 metastasis suppressor): ExTRI2; PMID 28323958
- LOX (lysyl oxidase): ExTRI2; PMID 32231406
- MPL (MPL proto-oncogene, thrombopoietin receptor): ExTRI2; PMID 22952660
- MYCN (MYCN proto-oncogene, bHLH transcription factor): ExTRI2; PMID 28849826
- NES (nestin): ExTRI2; PMID 18716661
- NEUROG2 (neurogenin 2): ExTRI2; PMID 20833714
- PPARD (peroxisome proliferator activated receptor delta): ExTRI2; PMID 34696686
- RPS6KA2 (ribosomal protein S6 kinase A2): ExTRI2; PMID 32525734
- SLC12A2 (solute carrier family 12 member 2): ExTRI2; PMID 22495607
- SOX2 (SRY-box transcription factor 2): ExTRI2; PMID 35186918
- TOP2B (DNA topoisomerase II beta): ExTRI2; PMID 37000354
- TRA2A (transformer 2 alpha homolog): ExTRI2; PMID 32525734
- U2AF1 (U2 small nuclear RNA auxiliary factor 1): ExTRI2; PMID 32525734
- VSX1 (visual system homeobox 1): ExTRI2; PMID 26427469, 25556712
- XIAP (X-linked inhibitor of apoptosis): ExTRI2; PMID 30130138
- ZEB2 (zinc finger E-box binding homeobox 2): ExTRI2; PMID 22370479

Regulator: KDM6B (lysine demethylase 6B)
